ZNF572: pathway-derived functional interactions
Reactome functional interaction network. Organism: Homo sapiens.

- ZNF572 is acted on by [expression control] TRIM28, ZNF274.